MNXR198881: L-aspartate oxidase

Reaction: L-aspartate (MNXM1364497) + NADP(+) (MNXM5) = Iminoaspartate (MNXM1370455) + 2 H(+) (MNXM1) + NADPH (MNXM738702)
Mass and charge balanced.
EC numbers: 1.4.1.21 (aspartate dehydrogenase)

The same reaction in each source database:
- BiGG ASPO2y (L-aspartate oxidase): 2 H+ + Iminoaspartate + Nicotinamide adenine dinucleotide phosphate - reduced = L-Aspartate + Nicotinamide adenine dinucleotide phosphate
- VMH L_ASPR: Nicotinamide adenine dinucleotide phosphate + L-aspartate => Nicotinamide adenine dinucleotide phosphate - reduced + 2 h + Iminoaspartate
